MNXR108793: R04299

Reaction: 2-amino-2-deoxy-D-gluconate = amino sugar
Not balanced or not checked.
Compounds:
- 2-amino-2-deoxy-D-gluconate (MNXM2469; chebi:58269), C6H13NO6, charge 0, SMILES [NH3+][C@@H](C(=O)[O-])[C@@H](O)[C@H](O)[C@H](O)CO
- amino sugar (MNXM41810; chebi:28963)

The same reaction in each source database:
- KEGG R04299: 2-Amino-2-deoxy-D-gluconate <=> Aminosugar
- ModelSEED rxn06642 (R04299): Glucosaminate = Aminosugars
